Reaction: H2O + L-Asparagine <-> L-Aspartate + NH3 (SABIO-RK)

Acinetobacter glutaminasificans: glutamin-(asparagin-)ase (EC 3.5.1.38), ansB (P10172). Source: Glutaminase from Acinetobacter glutaminsificans (PMID 3910999).
  H2O + L-Asparagine => NH3 + L-Aspartate; pH 7.5, 37 °C; Km(L-Asparagine) 4.8e-06 ± 1.4e-06 M
Acinetobacter glutaminasificans: glutamin-(asparagin-)ase (EC 3.5.1.38), ansB (P10172). Source: Isolation, crystallization, and properties of Achromobacteraceae glutaminase-asparaginase with antitumor activity (PMID 5017769).
  L-Asparagine + H2O => L-Aspartate + NH3; rate law Michaelis-Menten; pH 7.5, 37 °C; Km(L-Asparagine) 4.8e-06 ± 1.4e-06 M, concentration(L-Asparagine) 1e-06 to 6.4e-05 M
Arabidopsis thaliana: beta-aspartyl-peptidase (EC 3.4.19.5), At5g08100 (P50287). Source: Co-occurrence of both L-asparaginase subtypes in Arabidopsis: At3g16150 encodes a K+-dependent L-asparaginase (PMID 16705405).
  H2O + L-Asparagine => NH3 + L-Aspartate; rate law Michaelis-Menten; recombinant; pH 7.2, 24 °C; Km(L-Asparagine) 0.00378 ± 0.00085 M, kcat/Km(L-Asparagine) 860 M^-1 s^-1, kcat 3.25 ± 0.39 s^-1, concentration(L-Asparagine) 0.0013 to 0.0185 M, Vmax 4.55e-05 ± 5.5e-06 katal g^-1
Arabidopsis thaliana: asparaginase (EC 3.5.1.1), At3g16150 (Q8GXG1). Source: Co-occurrence of both L-asparaginase subtypes in Arabidopsis: At3g16150 encodes a K+-dependent L-asparaginase (PMID 16705405).
  L-Asparagine + H2O => NH3 + L-Aspartate; cofactor K+; rate law Michaelis-Menten; recombinant; pH 7.2, 24 °C; Vmax 0.000825 ± 0.000102 katal g^-1, kcat 63.5 ± 7.8 s^-1, kcat/Km(L-Asparagine) 7.13e+04 M^-1 s^-1, concentration(L-Asparagine) 0.0003 to 0.005 M, Km(L-Asparagine) 0.00089 ± 0.00023 M
Elizabethkingia meningoseptica: N4-(beta-N-acetylglucosaminyl)-L-asparaginase (EC 3.5.1.26). Source: Site-directed mutagenesis of essential residues involved in the mechanism of bacterial glycosylasparaginase (PMID 9545303).
  H2O + L-Asparagine => L-Aspartate + NH3; recombinant; pH 7.5, 37 °C; concentration(L-Asparagine) 0 to 0.00305 M, kcat/Km(L-Asparagine) 2000 M^-1 s^-1, Km(L-Asparagine) 0.00061 ± 5e-05 M, kcat 1.2 ± 0.1 s^-1
  L-Asparagine + H2O => L-Aspartate + NH3
  H2O + L-Asparagine => L-Aspartate + NH3
  H2O + L-Asparagine => NH3 + L-Aspartate
  L-Asparagine + H2O => NH3 + L-Aspartate
Escherichia coli: beta-aspartyl-peptidase (EC 3.4.19.5), iaaA (P37595). Source: Expression, purification and catalytic activity of Lupinus luteus asparagine beta-amidohydrolase and its Escherichia coli homolog (PMID 15265041).
  H2O + L-Asparagine => L-Aspartate + NH3; recombinant; pH 7.5, 22 °C; kcat/Km(L-Asparagine) 71.8 M^-1 s^-1, kcat 0.28 ± 0.02 s^-1, Vmax 1.12e-07 ± 8e-09 M s^-1, Km(L-Asparagine) 0.0039 ± 0.0008 M
Escherichia coli: asparaginase (EC 3.5.1.1), ansB (P00805). Source: Engineering the substrate specificity of Escherichia coli asparaginase. II. Selective reduction of glutaminase activity by amino acid replacements at position 248 (PMID 11106175).
  H2O + L-Asparagine => NH3 + L-Aspartate; rate law Ping Pong Bi Bi; pH 7, 25 °C; concentration(L-Asparagine) 0 to 0.005 M, kcat 24 ± 1 s^-1, kcat/Km(L-Asparagine) 1.6e+06 M^-1 s^-1, Km(L-Asparagine) 1.5e-05 ± 2e-06 M
  L-Asparagine + H2O => NH3 + L-Aspartate
Escherichia coli: asparaginase (EC 3.5.1.1), ansB (P00805). Source: Isoaspartyl dipeptidase activity of plant-type asparaginases (PMID 11988085).
  L-Asparagine + H2O => L-Aspartate + NH3; recombinant; pH 7.4, 35 °C; Km(L-Asparagine) 0.00012 M, Vmax/Km(L-Asparagine) 45.07 l g^-1 s^-1, Vmax 0.005408 mol s^-1 g^-1
Homo sapiens: N4-(beta-N-acetylglucosaminyl)-L-asparaginase (EC 3.5.1.26), AGA (P20933). Source: Recombinant human glycosylasparaginase catalyzes hydrolysis of L-asparagine (PMID 9257709).
  H2O + L-Asparagine => L-Aspartate + NH3; tissue placenta; rate law Michaelis-Menten; recombinant; pH 7.5, 22 °C; Vmax 2.483e-08 M s^-1, Km(L-Asparagine) 0.000656 M, concentration(L-Asparagine) 0.0001 to 0.0025 M, concentration(unknown compound) 0.0036 mg/ml
Lupinus luteus: beta-aspartyl-peptidase (EC 3.4.19.5), Q9ZSD6. Source: Expression, purification and catalytic activity of Lupinus luteus asparagine beta-amidohydrolase and its Escherichia coli homolog (PMID 15265041).
  L-Asparagine + H2O => NH3 + L-Aspartate; tissue root; recombinant; pH 7.5, 22 °C; Vmax 7e-08 ± 4e-09 M s^-1, Km(L-Asparagine) 0.0048 ± 0.0007 M, kcat 0.32 ± 0.06 s^-1, kcat/Km(L-Asparagine) 66.7 M^-1 s^-1
Mycobacterium tuberculosis: asparaginase (EC 3.5.1.1), ansA (P9WPX5). Source: Distinct functional properties of secretory l-asparaginase Rv1538c involved in phagosomal survival of Mycobacterium tuberculosis (PMID 33412160).
  H2O + L-Asparagine => L-Aspartate + NH3
  H2O + L-Asparagine => NH3 + L-Aspartate
Nostoc sp.: asparaginase (EC 3.5.1.1), all3922 (Q8YQB1). Source: Isoaspartyl dipeptidase activity of plant-type asparaginases (PMID 11988085).
  H2O + L-Asparagine => NH3 + L-Aspartate; recombinant; pH 7.4, 35 °C; Km(L-Asparagine) 0.002 M, Vmax 3.667e-05 mol s^-1 g^-1, Vmax/Km(L-Asparagine) 0.01833 l g^-1 s^-1
Saccharomyces cerevisiae: asparaginase (EC 3.5.1.1).
  H2O + L-Asparagine => NH3 + L-Aspartate; pH 7, 25 °C; Vmax 0.0007 mol s^-1 g^-1, Km(L-Asparagine) 0.00025 to 0.0003 M
  H2O + L-Asparagine => L-Aspartate + NH3; pH 4.5, 29 °C; Vmax 0.0002483 mol s^-1 g^-1, concentration(L-Asparagine) 0.00015 to 0.0018 M, Vmax/Km(L-Asparagine) 0.00015 mol/(s M, Km(L-Asparagine) 0.00165 M
  H2O + L-Asparagine => L-Aspartate + NH3; pH 4.9, 29 °C; Vmax 0.00049 mol s^-1 g^-1, concentration(L-Asparagine) 0.00015 to 0.0018 M, Km(L-Asparagine) 0.0014 M, Vmax/Km(L-Asparagine) 0.00035 mol/(s M
  L-Asparagine + H2O => NH3 + L-Aspartate; pH 5.2, 29 °C; Vmax 0.0006333 mol s^-1 g^-1, concentration(L-Asparagine) 0.00015 to 0.0018 M, Km(L-Asparagine) 0.001 to 0.0011 M, Vmax/Km(L-Asparagine) 0.0005767 to 0.0006333 mol/(s M
  H2O + L-Asparagine => L-Aspartate + NH3; pH 5.4, 29 °C; Km(L-Asparagine) 0.0006 M, concentration(L-Asparagine) 0.00015 to 0.0018 M, Vmax 0.0006633 mol s^-1 g^-1, Vmax/Km(L-Asparagine) 0.001107 mol/(s M
  H2O + L-Asparagine => L-Aspartate + NH3; pH 5.7, 29 °C; Vmax/Km(L-Asparagine) 0.001218 mol/(s M, Km(L-Asparagine) 0.00074 M, Vmax 0.0009 mol s^-1 g^-1, concentration(L-Asparagine) 0.00015 to 0.0018 M
  L-Asparagine + H2O => L-Aspartate + NH3; pH 6.1, 29 °C; Vmax/Km(L-Asparagine) 0.001883 to 0.002067 mol/(s M, Vmax 0.001035 mol s^-1 g^-1, concentration(L-Asparagine) 0.00015 to 0.0018 M, Km(L-Asparagine) 0.0005 to 0.00055 M
  H2O + L-Asparagine => NH3 + L-Aspartate; pH 6.4, 29 °C; concentration(L-Asparagine) 0.00015 to 0.0018 M, Vmax/Km(L-Asparagine) 0.002742 mol/(s M, Km(L-Asparagine) 0.00038 M, Vmax 0.001042 mol s^-1 g^-1
  H2O + L-Asparagine => L-Aspartate + NH3; pH 6.8, 29 °C; Vmax/Km(L-Asparagine) 0.002933 mol/(s M, concentration(L-Asparagine) 0.00015 to 0.0018 M, Vmax 0.0008833 mol s^-1 g^-1, Km(L-Asparagine) 0.0003 M
  L-Asparagine + H2O => NH3 + L-Aspartate; pH 7, 29 °C; concentration(L-Asparagine) 0.00015 to 0.0018 M, Vmax 0.0007267 mol s^-1 g^-1, Km(L-Asparagine) 0.00025 M, Vmax/Km(L-Asparagine) 0.002902 mol/(s M
  H2O + L-Asparagine => NH3 + L-Aspartate; pH 7.4, 29 °C; Vmax 0.0005467 mol s^-1 g^-1, Vmax/Km(L-Asparagine) 0.002883 mol/(s M, Km(L-Asparagine) 0.00019 M, concentration(L-Asparagine) 0.00015 to 0.0018 M
  L-Asparagine + H2O => NH3 + L-Aspartate; pH 7.8, 29 °C; Km(L-Asparagine) 0.00013 M, concentration(L-Asparagine) 0.00015 to 0.0018 M, Vmax/Km(L-Asparagine) 0.0028 mol/(s M, Vmax 0.0003633 mol s^-1 g^-1
  L-Asparagine + H2O => L-Aspartate + NH3; rate law Competitive product inhibition; pH 6.8, 29 °C; Ki(Potassium aspartate) 0.0195 M, concentration(unknown compound) 0.2 mg/ml, concentration(Potassium aspartate) 0.01 to 0.02 M, concentration(L-Asparagine) 0.0025 M
  H2O + L-Asparagine => L-Aspartate + NH3; rate law Michaelis-Menten; pH 8, 35 °C; concentration(L-Asparagine) 0 to 0.02 M, Km(L-Asparagine) 0.00074 M, Vmax 1e-05 M s^-1
  H2O + L-Asparagine => NH3 + L-Aspartate; rate law Michaelis-Menten; pH 7, 35 °C; Vmax 0.0009633 mol s^-1 g^-1, concentration(L-Asparagine) 0 to 0.002 M, Km(L-Asparagine) 0.00035 M
Saccharomyces cerevisiae: asparaginase (EC 3.5.1.1), ASP3-1 (P0CZ17). Source: Characterization of two forms of asparaginase in Saccharomyces cerevisiae (PMID 342521).
  H2O + L-Asparagine => L-Aspartate + NH3; rate law Michaelis-Menten; pH 7, 25 °C; Km(L-Asparagine) 0.00025 to 0.0003 M, Vmax 0.0007 mol s^-1 g^-1
Solanum lycopersicum: asparaginase (EC 3.5.1.1), LOC101245157 (A0A3Q7H1V9). Source: l-Asparaginase from Solanum lycopersicum as a Nutraceutical for Acute Lymphoblastic Leukemia (PMID 38284052).
  L-Asparagine + H2O => NH3 + L-Aspartate; tissue fruit
Synechocystis sp.: asparaginase (EC 3.5.1.1), sll0422 (P74383). Source: Isoaspartyl dipeptidase activity of plant-type asparaginases (PMID 11988085).
  L-Asparagine + H2O => NH3 + L-Aspartate; recombinant; pH 7.4, 35 °C; Vmax/Km(L-Asparagine) 0.04 l g^-1 s^-1, Vmax 2.667e-05 mol s^-1 g^-1, Km(L-Asparagine) 0.00066 M